CPD-185 (cpd24356) in ModelSEED biochemistry

formula C7H3O7, charge -3, mass 202.0; SMILES O=C([O-])/C=C(/C=C(\O)C(=O)[O-])C(=O)[O-]; InChIKey QWLUKZXOQAQUFQ-QEFWFIIXSA-K

Synonyms: (1Z,3Z)-4-hydroxybuta-1,3-diene-1,2,4-tricarboxylate; (2E,4E)-4-carboxy-2-hydroxyhexa-2,4-dienedioate; 2-hydroxy-4-carboxy-hexa-2,4-dienedioate; 2-hydroxy-4-carboxymuconate; 4-carboxy-2-hydroxyhexa-2,4-dienedioate; 4-carboxy-2-hydroxymuconate; OMAenol

MetaCyc CPD-185

Formed in:
- H2O + 4-Carboxy-2-hydroxy-6-methoxy-6-oxohexa-2,4-dienoate => H+ + Methanol + CPD-185 (rxn21198)
Consumed in:
- CPD-185 <=> 4-Carboxy-2-hydroxy-cis,cis-muconate (rxn48486)